EC 3.6.5.4: signal-recognition-particle GTPase (BRENDA) (part 1 of 3)
Reaction: GTP + H2O = GDP + phosphate
Class: Hydrolases > Acting on acid anhydrides > Acting on GTP to facilitate cellular and subcellular movement
Synonyms: chloroplast signal recognition particle, chloroplast signal recognition particle protein, chloroplast signal recognition particle receptor, chloroplast SRP, cpFtsY, cpSRP, cpSRP43, cpSRP54, EC 3.6.1.49, Ffh, FlhF, FtsH, FtsY, GTPase, guanine triphosphatase, guanosine 5'-triphosphatase, guanosine triphosphatase, PAB0955, ribosomal GTPase, signal recognition particle, signal recognition particle receptor, signal recognition particle receptor beta subunit, signal recognition particle-like GTPase, signal-recognition-particle GTPase, SR, SR GTPase, SRbeta, SRP, SRP GTPase, SRP GTPase Ffh, SRP receptor, SRP receptor GTPase, SRP14, SRP19, SRP21, SRP54, SRP54 GTPase, Srp72p, SRP:SR GTPase, SRP:SR guanine triphosphatase
KEGG pathways: Purine metabolism

Conolly, T.; Gilmore, R. The signal recognition particle receptor mediates the GTP-dependent displacement of SRP from the signal sequence of the nascent polypeptide (1989), Cell, 57, 599-610.
Organisms: Canis lupus familiaris
Natural substrates and products: GTP + H2O -> GDP + phosphate
Localisation: endoplasmic reticulum (SRP receptor alpha subunit)
Source tissue: pancreas
Application: medicine (protein translocation across the endoplasmic reticulum)

Conolly, T.; Rapiejko, P.J.; Gilmore, R. Requirement of GTP hydrolysis for dissociation of the signal recognition particle from its receptor (1991), Science, 252, 1171-1173.
Organisms: Triticum aestivum
Natural substrates and products: GTP + H2O -> GDP + phosphate
Localisation: endoplasmic reticulum (SRP receptor alpha subunit)
Source tissue: germ
Application: medicine (protein translocation across the endoplasmic reticulum)

Samuelsson, T.; Olsson, M. GTPase activity of a bacterial SRP-like complex (1993), Nucleic Acids Res., 21, 847-853.
Organisms: Mycoplasma mycoides, Mycoplasma mycoides SRPM54
Protein: SRPM54 [Mycoplasma mycoides, Mycoplasma mycoides SRPM54]
Natural substrates and products: GTP + H2O -> GDP + phosphate [Mycoplasma mycoides, Mycoplasma mycoides SRPM54]
KM: 0.003 mM for GTP [Mycoplasma mycoides]
Molecular weight: 30000 Da (SRP receptor subunit beta) [Mycoplasma mycoides]; 68000 Da (SRP receptor subunit alpha) [Mycoplasma mycoides]
Cloning: expression in Escherichia coli [Mycoplasma mycoides]
Application: medicine (protein translocation across the endoplasmic reticulum) [Mycoplasma mycoides]

Miller, J.D.; Wilhelm, H.; Gierasch, L.; Gilmore, R.; Walter, P. GTP binding and hydrolysis by the signal recognition particle during initiation of protein translocation (1993), Nature, 366, 351-354.
Organisms: Escherichia coli
Natural substrates and products: GTP + H2O -> GDP + phosphate
Localisation: cytosol (SRP subunit SRP54); endoplasmic reticulum (SRP receptor alpha and beta subunits)
Molecular weight: 54000 Da (SRP54)
Application: medicine (protein translocation across the endoplasmic reticulum)

Conolly, T.; Gilmore, R. GTP hydrolysis by complexes of the signal recognition particle and the signal recognition particle receptor (1993), J. Cell Biol., 123, 799-807.
Organisms: Canis lupus familiaris
Natural substrates and products: GTP + H2O -> GDP + phosphate
Substrates and products: guanylyl-5'-imidodiphosphate + H2O -> ?
Inhibitors (-): GDP
KM: 0.003 mM for GTP
Localisation: cytosol (SRP subunit SRP54); endoplasmic reticulum (SRP receptor alpha and beta subunits)
Source tissue: pancreas
Application: medicine (protein translocation across the endoplasmic reticulum)

Zopf, D.; Bernstein, H.D.; Walter, P. GTPase domain of the 54-kD subunit of the mammalian signal recognition particle is required for protein translocation but not for signal sequence binding (1993), J. Cell Biol., 120, 1113-1121.
Organisms: Canis lupus familiaris
Natural substrates and products: GTP + H2O -> GDP + phosphate
Localisation: cytosol (SRP subunit SRP54)
Source tissue: pancreas
Application: medicine (protein translocation across the endoplasmic reticulum)

Miller, J.D.; Tajima, S.; Lauffer, L.; Walter, P. The beta subunit of the signal recognition particle receptor is a transmembrane GTPase that anchors the alph subunit, a peripheral membrane GTPase, to the endoplasmic reticulum membrane (1995), J. Cell Biol., 128, 273-282.
Organisms: Canis lupus familiaris
Natural substrates and products: GTP + H2O -> GDP + phosphate
Localisation: endoplasmic reticulum (SRP receptor alpha and beta subunits)
Molecular weight: 30000 Da (SRP receptor subunit beta); 69000 Da (SRP receptor subunit alpha)
Application: medicine (protein translocation across the endoplasmic reticulum)

Kusters, R.; Lentzen, G.; Eppens, E.; van Geel, A.; van der Weijden, C.C.; Wintermeyer, W.; Luirink, J. The functioning of the SRP receptor FtsY in protein-targeting in E.coli is correlated with its ability to bind and hydrolyse GTP (1995), FEBS Lett., 372, 253-258.
Organisms: Escherichia coli
Protein: SRP receptor FtsY
Natural substrates and products: GDP + H2O -> GMP + phosphate; GTP + H2O -> GDP + phosphate
Variants: FtsY mutated in the 4th GTP-binding consensus element displays reduced GTP-binding and -hydrolysis which correlates with a reduced ability to interact with SRP
Cloning: expression in Escherichia coli
Application: medicine (protein translocation across the endoplasmic reticulum)

Bacher, G.; Lutcke, H.; Jungnickel, B.; Rapoport, T.A.; Dobberstein, B. Regulation by the ribosome of the GTPase of the signal-recognition particle during protein targeting (1996), Nature, 381, 248-251.
Organisms: Triticum aestivum
Natural substrates and products: GDP + H2O -> GMP + phosphate; GTP + H2O -> GDP + phosphate
Localisation: endoplasmic reticulum (SRP receptor alpha and beta subunits)
Source tissue: germ
Application: medicine (protein translocation across the endoplasmic reticulum)

Macao, B.; Luirink, J.; Samuelsson, T. Ffh and FtsY in a Mycoplasma mycoides signal-recognition particle pathway: SRP RNA and M domain of Ffh are not required for stimulation of GTPase activity in vitro (1997), Mol. Microbiol., 24, 523-534.
Organisms: Mycoplasma mycoides, Mycoplasma mycoides MmFtsY
Protein: MmFtsY [Mycoplasma mycoides, Mycoplasma mycoides MmFtsY]
Natural substrates and products: GTP + H2O -> GDP + phosphate [Mycoplasma mycoides, Mycoplasma mycoides MmFtsY]
Subunits: monomer (gel filtration) [Mycoplasma mycoides]
Molecular weight: 47000 Da (MALDI-MS) [Mycoplasma mycoides]; 50000 Da (gel filtration) [Mycoplasma mycoides]; 60000 Da (SDS-PAGE) [Mycoplasma mycoides]
Cloning: expression in Escherichia coli [Mycoplasma mycoides]
Application: medicine (protein translocation across the endoplasmic reticulum) [Mycoplasma mycoides]

Freymann, D.M.; Keenan, R.J.; Stroud, R.M.; Walter, P. Structure of the conserved GTPase domain of the signal recognition particle (1997), Nature, 385, 361-364.
Organisms: Thermus aquaticus
Protein: SRP receptor FtsY
Natural substrates and products: GTP + H2O -> GDP + phosphate
Localisation: endoplasmic reticulum (SRP receptor alpha subunit)

Moll, R.; Schmidtke, S.; Petersen, A.; Sch„fer, G. The signal recognition particle receptor alpha subunit of the hyperthermophilic archaeon Acidianus ambivalens exhibits an intrinsic GTP-hydrolyzing activity (1997), Biochim. Biophys. Acta, 1335, 218-230.
Organisms: Acidianus ambivalens
Natural substrates and products: GTP + H2O -> GDP + phosphate
Metals and ions: Mg2+
Localisation: endoplasmic reticulum (SRP receptor alpha subunit)
Variants: D329A (diminished GTPase activity); T326N (diminished GTPase activity)
Molecular weight: 42200 Da (SRP receptor subunit alpha, DNA sequence analysis)
Cloning: expression in Escherichia coli
Application: medicine (protein translocation across the endoplasmic reticulum)

Farmery, M.; Macao, B.; Larsson, T.; Samuelsson, T. Binding of GTP and GDP induces a significant conformational change in the GTPase domain of Ffh, a bacterial homologue of the SRP 54 kDa subunit (1998), Biochim. Biophys. Acta, 1385, 61-68.
Organisms: Mycoplasma mycoides, Mycoplasma mycoides Ffh
Protein: Ffh [Mycoplasma mycoides, Mycoplasma mycoides Ffh]
Natural substrates and products: GDP + H2O -> GMP + phosphate [Mycoplasma mycoides, Mycoplasma mycoides Ffh]; GTP + H2O -> GDP + phosphate [Mycoplasma mycoides, Mycoplasma mycoides Ffh]
KM: 0.003 mM for GTP [Mycoplasma mycoides]
Molecular weight: 33760 Da (MALDI-MS) [Mycoplasma mycoides]
Cloning: expression in Escherichia coli [Mycoplasma mycoides]
Application: medicine (protein translocation across the endoplasmic reticulum) [Mycoplasma mycoides]

Ogg, S.C.; Barz, W.P.; Walter, P. A functional GTPase domain, but not its transmembrane domain, is required for function of the SRP receptor beta-subunit (1998), J. Cell Biol., 142, 341-354.
Organisms: Saccharomyces cerevisiae
Protein: SR beta
Natural substrates and products: GTP + H2O -> GDP + phosphate
Variants: E157Q (reduced affinity for GTP); G90L (mutant); H91L (reduced GTPase activity); H91L/E157Q (mutant); H91L/N154A/E157A (mutant); H91L/N154I (mutant); K51A/T52A (mutant); K51A/T52A/E157Q (mutant); K51A/T52A/H91L (mutant); K51I (reduced nucleotide affinity); K51I/H91L (mutant); K51I/N154I (mutant); N154A/E157A (mutant); N154I (impaired nucleotide exchange); P46A/Q47A/N48A/DELTAS49 (mutant); S220A (bypass requirement for GEF); S49A (reduced GTP hydrolysis); T52N (increased affinity for GEF, reduced affinity for GTP); T66A (prevents GTP-dependent interaction with GAP)

Bacher, G.; Pool, M.; Dobberstein, B. The ribosome regulates the GTPase of the beta-subunit of the signal recognition particle receptor (1999), J. Cell Biol., 146, 723-730.
Organisms: Canis lupus familiaris
Natural substrates and products: GTP + H2O -> GDP + phosphate
Application: medicine (protein translocation across the endoplasmic reticulum)

Montoya, G.; te Kaat, K.; Moll, R.; Sch„fer, G.; Sinning, I. Crystallization and preliminary x-ray diffraction studies on the conserved GTPase domain of the signal recognition particle from Acidianus ambivalens (1999), Acta Crystallogr. Sect. D, 55, 1949-1951.
Organisms: Acidianus ambivalens, Acidianus ambivalens Ffh
Protein: Ffh [Acidianus ambivalens, Acidianus ambivalens Ffh]
Natural substrates and products: GTP + H2O -> GDP + phosphate [Acidianus ambivalens, Acidianus ambivalens Ffh]
Variants: Thr112Ala (deficient in GTP hydrolysis) [Acidianus ambivalens]
Cloning: expression in Escherichia coli [Acidianus ambivalens]
Application: medicine (protein translocation across the endoplasmic reticulum) [Acidianus ambivalens]

Moll, R.; Schmidtke, S.; Sch„fer, G. Domain structure, GTP-hydrolyzing activity and 7S RNA binding of Acidianus ambivalens Ffh-homologous protein suggest an SRP-like complex in archaea (1999), Eur. J. Biochem., 259, 441-448.
Organisms: Acidianus ambivalens, Acidianus ambivalens Ffh
Protein: Ffh [Acidianus ambivalens, Acidianus ambivalens Ffh]
Natural substrates and products: GTP + H2O -> GDP + phosphate [Acidianus ambivalens, Acidianus ambivalens Ffh]
Metals and ions: Mg2+ [Acidianus ambivalens]
Inhibitors (-): GDP [Acidianus ambivalens]
KM: 0.0137 mM for GTP [Acidianus ambivalens]
Molecular weight: 50400 Da (DNA sequence analysis) [Acidianus ambivalens]
Temperature optimum: 81 °C [Acidianus ambivalens]
Cloning: expression in Escherichia coli [Acidianus ambivalens]

Legate, K.R.; Falcone, D.; Andrews, D.W. Nucleotide-dependent binding of the GTPase domain of the signal recognition particle receptor beta-subunit to the alpha-subunit (2000), J. Biol. Chem., 275, 27439-27446.
Organisms: Canis lupus familiaris
Natural substrates and products: GTP + H2O -> GDP + phosphate
Localisation: endoplasmic reticulum (SRP receptor alpha and beta subunits)
Variants: D181N (hydrolysis of XTP favored over GTP); G118L (hydrolysis of XTP favored over GTP); G118L/D181N (hydrolysis of XTP favored over GTP); H119L (hydrolysis of XTP favored over GTP); K751/H119L (hydrolysis of XTP favored over GTP); K75I (hydrolysis of XTP favored over GTP); SRbetaC1-deltaTM, hydrolysis of XTP favored over GTP; SRbetaD4, hydrolysis of XTP favored over GTP; SRbetaD5, hydrolysis of XTP favored over GTP; SRbeta-deltaloop, hydrolysis of XTP favored over GTP; SRbeta-deltaTM, hydrolysis of XTP favored over GTP; Srbeta-loop2, hydrolysis of XTP favored over GTP; N178K (hydrolysis of XTP favored over GTP)
Cloning: expression in Escherichia coli
Application: medicine (protein translocation across the endoplasmic reticulum)

Peluso, P.; Shan, S.O.; Nock, S.; Herschlag, D.; Walter, P. Role of SRP RNA in the GTPase cycles of Ffh and FtsY (2001), Biochemistry, 40, 15224-15233.
Organisms: Escherichia coli
Reaction and mechanism: GTP + H2O = GDP + phosphate (kinetic and thermodynamic data)
Natural substrates and products: GTP + H2O -> GDP + phosphate (cotranslational protein targeting to the plasma membrane, the Ffh-4.5S RNA ribonucleoprotein complex and the FtsY protein, respectively, form a unique complex in which both Ffh and FtsY act as GTPase activating proteins for one another, resulting in a mutual stimulation of GTP hydrolysis by both proteins, 4.5S RNA modulates the conformation of the Ffh-FtsY complex and may regulate its GTPase activity during the SRP functional cycle)
Substrates and products: GTP + H2O -> GDP + phosphate (GTPase reaction cycle)
Activators (+): 4.5S RNA (accelerates the association between Ffh and FtsY 400fold in their GTP-bound form and thereby stimulates GTPase activity); FtsY (GTPase subunit of the bacterial SRP receptor, both Ffh and FtsY act as GTPase activating proteins for one another, resulting in a mutual stimulation of GTP hydrolysis by both proteins)
Inhibitors (-): GDP
Ki: 0.0002 mM for GDP (pH 7.5, 25°C, in the absence of 4.5S RNA); 0.00032 mM for GDP (pH 7.5, 25°C, in the presence of 4.5S RNA)
KM: kinetic and thermodynamic data
kcat: kinetic data
pH optimum: 7.5 (assay at)
Temperature optimum: 25 °C (assay at)
Names used: Ffh

Lu, Y.; Qi, H.Y.; Hyndman, J.B.; Ulbrandt, N.D.; Teplyakov, A.; Tomasevic, N.; Bernstein, H.D. Evidence for a novel GTPase priming step in the SRP protein targeting pathway (2001), EMBO J., 20, 6724-6734.
Organisms: Escherichia coli, Escherichia coli WAM121
Protein: WAM121 [Escherichia coli, Escherichia coli WAM121]
Natural substrates and products: GTP + H2O -> GDP + phosphate (protein targeting by the SRP pathway, Ffh and FtsY, the GTPase subunit of the SRP receptor, reciprocally regulate each others GTPase activity, they interact only in a primed conformation which requires interdomain communication) [Escherichia coli, Escherichia coli WAM121]
Substrates and products: GTP + H2O -> GDP + phosphate [Escherichia coli, Escherichia coli WAM121]
Activators (+): FtsY (GTPase subunit of the SRP receptor activates Ffh, Ffh and FtsY reciprocally regulate each others GTPase activity) [Escherichia coli]
KM: 0.001 mM for GTP (pH 7.5, 25°C, wild-type SRP) [Escherichia coli]
Variants: A192D (reduced GTP hydrolysis, no effect on the interaction with FtsY) [Escherichia coli]; A254L (no growth defect) [Escherichia coli]; D253N (no growth defect) [Escherichia coli]; G110S (reduced GTP hydrolysis, no effect on the interaction with FtsY) [Escherichia coli]; G256A (no growth defect) [Escherichia coli]; G257A (residue resides at the N-GTPase domain interface, mutation produces a lethal phenotype, it does not significantly affect Ffh function, but severely reduces interaction with FtsY) [Escherichia coli]; L195P (reduced GTP hydrolysis, no effect on the interaction with FtsY) [Escherichia coli]; P142L (reduced GTP hydrolysis, no effect on the interaction with FtsY) [Escherichia coli]; R255N (no growth defect) [Escherichia coli]
pH optimum: 7.5 (assay at) [Escherichia coli]
Temperature optimum: 25 °C (assay at) [Escherichia coli]
Names used: Ffh [Escherichia coli]

Zanen, G.; Antelmann, H.; Westers, H.; Hecker, M.; van Dijl, J.M.; Quax, W.J. FlhF, the third signal recognition particle-GTPase of Bacillus subtilis, is dispensable for protein secretion (2004), J. Bacteriol., 186, 5956-5960.
Organisms: Bacillus subtilis, Bacillus subtilis 168
Natural substrates and products: FlhF is dispensable for protein targeting and for growth and viability, it plays a minor role in cell motility, the flhF gene is located within the che/fla operon [Bacillus subtilis, Bacillus subtilis 168]
Variants: flhF::cat mutant strain assembles flagella and is motile [Bacillus subtilis]
Names used: FlhF (flagellum-associated protein, SRP-GTPase) [Bacillus subtilis]

Swain, J.F.; Gierasch, L.M. Signal peptides bind and aggregate RNA. An alternative explanation for GTPase inhibition in the signal recognition particle (2001), J. Biol. Chem., 276, 12222-12227.
Organisms: Escherichia coli
Natural substrates and products: GTP + H2O -> GDP + phosphate (protein targeting to the plasma membrane)
Substrates and products: GTP + H2O -> GDP + phosphate
Inhibitors (-): LamB signal peptide (dose-dependent inhibition of GTPase activity); signal peptide (isolated functional signal peptides bind nonspecifically to the RNA component of SRP and aggregate the entire signal recognition particle, leading to a loss of its intrinsic GTPase activity, this effect is an artifact of the high peptide concentrations and low salt conditions used in in vitro studies, signal sequences at the N-terminus of nascent chains in vivo do not exhibit this activity)
pH optimum: 7.5 (assay at)
Names used: Ffh

Egea, P.F.; Shan, S.O.; Napetschnig, J.; Savage, D.F.; Walter, P.; Stroud, R.M. Substrate twinning activates the signal recognition particle and its receptor (2004), Nature, 427, 215-221.
Organisms: Thermus aquaticus
Natural substrates and products: GTP + H2O -> GDP + phosphate (protein targeting to the plasma membrane, signal recognition particle cycle, SRP and its receptor stimulate each others GTPase activity, GTP hydrolysis ensures unidirectional targeting of cargo through a translocation pore in the membrane)
Substrates and products: GTP + H2O -> GDP + phosphate (complex formation of Ffh with the signal recognition particle receptor aligns the two GTP substrate molecules in a symmetrical, composite active site, and the 3-OH groups are essential for association, reciprocal activation and catalysis, this circle of twinned interactions is severed on hydrolysis, leading to complex dissociation after cargo delivery, structure); not: GMPPCP
Metals and ions: Mg2+ (bound)
Activators (+): signal recognition particle receptor (SRP and its receptor stimulate each others GTPase activity, mechanism of reciprocal activation, substrate twinning activates the signal recognition particle and its receptor)
Crystal structure: X-ray structure of a complex of the N and G domains of Ffh with the GTPase FtsY of the SRP receptor in the presence of the non-hydrolyzable GTP analogue GMPPCP
Cloning: N and G domains of Ffh, expression in Escherichia coli BL21(DE3)-Rosetta
Names used: Ffh (N and G domains)

Rosendal, K.R.; Wild, K.; Montoya, G.; Sinning, I. Crystal structure of the complete core of archaeal signal recognition particle and implications for interdomain communication (2003), Proc. Natl. Acad. Sci. USA, 100, 14701-14706.
Organisms: Saccharolobus solfataricus
Reaction and mechanism: GTP + H2O = GDP + phosphate (activity is associated with the signal-recognition particle, a protein- and RNA-containing structure involved in endoplasmic-reticulum-associated protein synthesis)
Natural substrates and products: GTP + H2O -> GDP + phosphate (the multidomain protein SRP54 acts as a key player in SRP-mediated protein transport, the GTPase drives the SRP cycle)
Substrates and products: GTP + H2O -> GDP + phosphate (SRP54 is a multidomain protein, the central G domain functions as GTPase, enzyme structure)
Crystal structure: crystal structure of SRP54 with and without its cognate RNA binding site
Names used: SRP54 (G domain of SRP54)

Shan, S.O.; Walter, P. Induced nucleotide specificity in a GTPase (2003), Proc. Natl. Acad. Sci. USA, 100, 4480-4485.
Organisms: Escherichia coli
Natural substrates and products: GTP + H2O; comment, then products: Ffh mediates SRP-dependent, cotranslational protein targeting to the plasma membrane, Ffh and FtsY, the latter being the GTPase subunit of the bacterial SRP receptor, act as GTPase activating proteins for one another, resulting in reciprocal stimulation of GTP hydrolysis GDP + phosphate
Substrates and products: GTP + H2O Ffh mediates SRP-dependent, cotranslational protein targeting to the plasma membrane, Ffh and FtsY, the latter being the GTPase subunit of the bacterial SRP receptor, act as GTPase activating proteins for one another, resulting in reciprocal stimulation of GTP hydrolysis; products: GDP + phosphate; GTP + H2O Ffh has a high specificity for GTP over noncognate nucleotides, domain structure; products: GDP + phosphate
Activators (+): FtsY GTPase subunit of the bacterial SRP receptor activates Ffh, reciprocal GTPase activation mechanism
Temperature optimum: 25 assay at
Names used: Ffh GTPase subunit of SRP
KM (mM): GTP binds tighter to Ffh than to the GTPase FtsY of the SRP receptor, kinetic data
pH Optimum: 7.5 assay at

Shan, S.O.; Walter, P. Molecular crosstalk between the nucleotide specificity determinant of the SRP GTPase and the SRP receptor (2005), Biochemistry, 44, 6214-6222.
Organisms: Escherichia coli
Substrates and products: GTP + H2O -> GDP + phosphate (Asp251 of the enzyme forms a bidentate interaction with not only the bound GTP but also the receptor FtsY across the dimer interface. These interactions form part of the network that seals the lateral entrance to the composite active site at the dimer interface, thereby ensuring the electrostatic and/or structural integrity of the active site and contributing to the formation of an active SRP-FtsY(receptor GTPase) complex)
Names used: FtsH; SRP GTPase

Schuenemann, D. Structure and function of the chloroplast signal recognition particle (2004), Curr. Genet., 44, 295-304.
Organisms: Arabidopsis thaliana, Escherichia coli
Localisation: chloroplast [Escherichia coli, Arabidopsis thaliana]

Shan, S.O.; Walter, P. Co-translational protein targeting by the signal recognition particle (2005), FEBS Lett., 579, 921-926.
Organisms: Thermus aquaticus
Natural substrates and products: GTP + H2O -> GDP + phosphate (the signal recognition particle mediates the co-translational targeting of nascent proteins to the bacterial plasma membrane. During this process, two GTPases, one in the signal recognition particle and one in the signal recogition particle receptor, form a complex in which both proteins reciprocally activate the GTPase reaction of one another. Crystal structures of the complex of signal recognition particle and signal recogition particle receptor show that the two GTPases associate via an unusually extensive and highly cooperative interaction surface and form a composite active site at the interface. GTPase activation proceeds through a unique mechanism, stimulated by both interactions between the twinned GTP molecules across the dimer interface and by conformational rearrangements that position catalytic residues in each active site with respect to the bound substrate)
Substrates and products: GTP + H2O -> GDP + phosphate
Crystal structure: crystal structures of the complex of signal recognition particle and signal recogition particle receptor show that the two GTPases associate via an unusually extensive and highly cooperative interaction surface and form a composite active site at the interface

Crowley, P.J.; Svensater, G.; Snoep, J.L.; Bleiweis, A.S.; Brady, L.J. An ffh mutant of Streptococcus mutans is viable and able to physiologically adapt to low pH in continuous culture (2004), FEMS Microbiol. Lett., 234, 315-324.
Organisms: Streptococcus mutans

Yurist, S.; Dahan, I.; Eichler, J. SRP19 is a dispensable component of the signal recognition particle in Archaea (2007), J. Bacteriol., 189, 276-279.
Organisms: Haloferax volcanii

Sivaraja, V.; Kumar, T.K.; Leena, P.S.; Chang, A.N.; Vidya, C.; Goforth, R.L.; Rajalingam, D.; Arvind, K.; Ye, J.L.; Chou, J.; Henry, R.; Yu, C. Three-dimensional solution structures of the chromodomains of cpSRP43 (2005), J. Biol. Chem., 280, 41465-41471.
Organisms: Arabidopsis thaliana
Localisation: chloroplast (chloroplasts contain a signal recognition particle that lacks RNA but contains a conserved 54000 Da GTPase and a novel 43000 Da subunit)
Cloning: expression in Escherichia coli
Purification: recombinant

Schlenker, O.; Hendricks, A.; Sinning, I.; Wild, K. The structure of the mammalian signal recognition particle (SRP) receptor as prototype for the interaction of small GTPases with Longin domains (2006), J. Biol. Chem., 281, 8898-8906.
Organisms: Homo sapiens, Mus musculus
Crystal structure: hanging drop vapor diffusion method, 2.45 A crystal structure of the mammalian SRbeta in its Mg2+GTP-bound state in complex with the minimal binding domain of SRalpha termed SRX [Mus musculus, Homo sapiens]

Dani, H.M.; Singh, J.; Singh, S. Advances in the structure and functions of signal recognition particle in protein targeting (2004), J. Biol. Regul. Homeost. Agents, 17, 303-307.
Organisms: Escherichia coli, Pyrococcus furiosus, Saccharomyces cerevisiae

Lustig, Y.; Goldshmidt, H.; Uliel, S.; Michaeli, S. The Trypanosoma brucei signal recognition particle lacks the Alu-domain-binding proteins: purification and functional analysis of its binding proteins by RNAi (2005), J. Cell Sci., 118, 4551-4562.
Organisms: Trypanosoma brucei
Localisation: nucleolus

Gariani, T.; Samuelsson, T.; Sauer-Eriksson, A.E. Conformational variability of the GTPase domain of the signal recognition particle receptor FtsY (2006), J. Struct. Biol., 153, 85-96.
Organisms: Mycoplasma mycoides
Crystal structure: ammonium sulfate precipitation or sodium citrate precipitation, structures of the NG domain of FtsY in two different forms: an apo and a sulfate-loaded form

Wild Klemen, W.K.; Halic Mari, H.M.; Sinning Irmgar, S.I.; Beckmann Rolan, B.R. SRP meets the ribosome (2004), Nat. Struct. Mol. Biol., 11, 1049-1053.
Organisms: Escherichia coli, Saccharolobus solfataricus, Thermus aquaticus
Substrates and products: signal recognition particle and its membrane-bound receptor facilitate the targeting of the translational machinery, the ribosome, via recognition of a signal sequence in the nascent peptide chain [Thermus aquaticus, Escherichia coli, Saccharolobus solfataricus]

Spanggord, R.J.; Siu, F.; Ke, A.; Doudna, J.A. RNA-mediated interaction between the peptide-binding and GTPase domains of the signal recognition particle (2005), Nat. Struct. Mol. Biol., 12, 1116-1122.
Organisms: Escherichia coli
Substrates and products: GTP + H2O -> GDP + phosphate (RNA-mediated interaction between the peptide-binding and GTPase domains of the signal recognition particle)

Rosenblad, M.A.; Samuelsson, T. Identification of chloroplast signal recognition particle RNA genes (2004), Plant Cell Physiol., 45, 1633-1639.
Organisms: Arabidopsis thaliana, Chlamydomonas sp., Chlorella vulgaris, Cyanidioschyzon merolae, Cyanidium caldarium, Epifagus virginiana, Guillardia theta, Mesostigma viride, Nephroselmis olivacea, Pisum sativum, Porphyra purpurea, Thalassiosira pseudonana, Trieres chinensis
Localisation: chloroplast [Cyanidium caldarium, Pisum sativum, Arabidopsis thaliana, Chlamydomonas sp., Chlorella vulgaris, Trieres chinensis, Thalassiosira pseudonana, Mesostigma viride, Cyanidioschyzon merolae, Epifagus virginiana, Porphyra purpurea, Guillardia theta, Nephroselmis olivacea]

Fulton, L.A.; Cordum, H.S.; Wang, C.; Elliott, G.; Edwards, J.; Mardis, E.R.; Engstrand, L.G.; Gordon, J.I. The complete genome sequence of a chronic atrophic gastritis Helicobacter pylori strain: evolution during disease progression (2006), Proc. Natl. Acad. Sci. USA, 103, 9999-10004.
Organisms: Helicobacter pylori, Helicobacter pylori HPAG1
Protein: Q1CSB4, Q1CTA7, Q1CU93 [Helicobacter pylori, Helicobacter pylori HPAG1]

Hainzl, T.; Huang, S.; Sauer-Eriksson, A.E. Structural insights into SRP RNA: an induced fit mechanism for SRP assembly (2005), RNA, 11, 1043-1050.
Organisms: Methanocaldococcus jannaschii
Crystal structure: crystal structure of the S-domain of signal-recognition-particle RNA at 2.6 A

Dong, H.J.; Tao, S.M.; Li, Y.Q.; Chan, S.H.; Shen, X.L.; Wang, C.X.; Guan, W.J. Analysis of the GTPase activity and active sites of the NG domains of FtsY and Ffh from Streptomyces coelicolor (2006), Acta Biochim. Biophys. Sin. (Shanghai), 38, 467-476.
Organisms: Streptomyces coelicolor
Natural substrates and products: GTP + H2O => GDP + phosphate
KM: 0.00081 mM for GTP (NG-Ffh, wild-type); 0.001131 mM for GTP (NG-Ffh, mutant A145S); 0.001143 mM for GTP (NG-FtsY, wild-type); 0.001183 mM for GTP (NG-FtsY, mutant T226S); 0.001265 mM for GTP (NG-Ffh, mutant G141V); 0.002879 mM for GTP (NG-FtsY, mutant K228G); 0.00349 mM for GTP (NG-FtsY, mutant GTK-VSG); 0.00493 mM for GTP (NG-FtsY, mutant G222V); 0.005075 mM for GTP (NG-Ffh, mutant K147G); 0.005128 mM for GTP (NG-Ffh, mutant GAK-VSG)
Localisation: cytoplasm; membrane
Variants: A145S (substitution introduced into the putative GTP binding motif GXXGXGK); G141V (substitution introduced into the putative GTP binding motif GXXGXGK); G222V (substitution introduced into the putative GTP binding motif GXXGXGK); GAK-VSG (substitution introduced into the putative GTP binding motif GXXGXGK); GTK-VSG (substitution introduced into the putative GTP binding motif GXXGXGK); K147G (substitution introduced into the putative GTP binding motif GXXGXGK); K228G (substitution introduced into the putative GTP binding motif GXXGXGK); T226S (substitution introduced into the putative GTP binding motif GXXGXGK)
Molecular weight: 31000 Da (NG domain of Ffh, determined by SDS-PAGE); 36000 Da (NG domain of FtsY, determined by SDS-PAGE)
pH optimum: 8 (GTPase activity assay)
Temperature optimum: 30 °C (GTPase activity assay)
Cloning: the NG domain of Ffh is cloned into pUCm-T, and into pET-15b for expression in Escherichia coli BL21 cells; the NG domain of FtsY is cloned into pUCm-T, and into pET-15b for expression in Escherichia coli BL21 cells
Purification: proteins are purified using histidine-binding magnetic agarose beads
Names used: Ffh; FtsY; signal-recognition-particle GTPase; SRP GTPase

Ramirez, U.D.; Freymann, D.M. Analysis of protein hydration in ultrahigh-resolution structures of the SRP GTPase Ffh (2006), Acta Crystallogr. Sect. D, D62, 1520-1534.
Organisms: Thermus aquaticus
Natural substrates and products: GTP + H2O => GDP + phosphate
Crystal structure: two structures of the SRP GTPase Ffh NG-domains are determined at 1.1 A resolution providing the basis for comparative examination of the extensive water structure of the apo conformation
Cloning: Ffh NG is expressed
Purification: Ffh NG is purified
Names used: SRP GTPase Ffh

Bange, G.; Wild, K.; Sinning, I. Protein translocation: checkpoint role for SRP GTPase activation (2007), Curr. Biol., 17, R980-R982.
Organisms: Escherichia coli, Thermus aquaticus
Natural substrates and products: GTP + H2O => GDP + phosphate [Thermus aquaticus, Escherichia coli]
Metals and ions: Mg2+ [Thermus aquaticus, Escherichia coli]
Activators (+): GTP (GTP binding to both the SRP and SR is a prerequisite for the formation of the SRP-SR complex in which GTP hydrolysis is activated in a composite active site) [Thermus aquaticus, Escherichia coli]
Localisation: cytoplasm [Thermus aquaticus, Escherichia coli]; membrane [Thermus aquaticus, Escherichia coli]
Post-translational modification: ribonucleoprotein [Thermus aquaticus, Escherichia coli]
Subunits: heterodimer (SRP-SR complex) [Thermus aquaticus, Escherichia coli]
Names used: Ffh [Thermus aquaticus, Escherichia coli]; FtsY [Thermus aquaticus, Escherichia coli]; signal recognition particle [Thermus aquaticus, Escherichia coli]; signal recognition particle receptor [Thermus aquaticus, Escherichia coli]; SR GTPase [Thermus aquaticus, Escherichia coli]; SRP [Thermus aquaticus, Escherichia coli]; SRP GTPase [Thermus aquaticus, Escherichia coli]; SRP54 GTPase [Thermus aquaticus, Escherichia coli]